EC 3.2.1.11: dextranase (BRENDA) (part 4 of 5)
Reaction: Dextran + H2O = dextran fragment 1 + dextran fragment 2

Kim, Y.M.; Kiso, Y.; Muraki, T.; Kang, M.S.; Nakai, H.; Saburi, W.; Lang, W.; Kang, H.K.; Okuyama, M.; Mori, H.; Suzuki, R.; Funane, K.; Suzuki, N.; Momma, M.; Fujimoto, Z.; Oguma, T.; Kobayashi, M.; Kim, D.; Kimura, A. Novel dextranase catalyzing cycloisomaltooligosaccharide formation and identification of catalytic amino acids and their functions using chemical rescue approach (2012), J. Biol. Chem., 287, 19927-19935.
Organisms: Paenibacillus sp., Paenibacillus sp. Dex2000
Protein: H2EI27 [Paenibacillus sp., Paenibacillus sp. Dex2000]
Substrates and products: dextran + H2O -> isomaltotetraose + cycloisomaltooligosaccharides (product: main products are isomaltotetraose and small amounts of cycloisomaltooligosaccharides with a degree of polymerization of 7-14) [Paenibacillus sp.]; dextran T2000 + H2O -> ? [Paenibacillus sp.]; isomaltoheptaose + H2O -> ? [Paenibacillus sp., Paenibacillus sp. Dex2000]; isomaltohexaose + H2O -> ? [Paenibacillus sp., Paenibacillus sp. Dex2000]; isomaltopentaose + H2O -> ? [Paenibacillus sp., Paenibacillus sp. Dex2000]; glycosyl hydrolase family 66 enzymes may be classified into three types: dextranases showing only dextranolytic activity, dextranases catalyzing hydrolysis with low cyclization activity, and cycloisomaltooligosaccharide glucanotransferases showing cycloisomaltooligosaccharide-forming activity with low dextranolytic activity [Paenibacillus sp., Paenibacillus sp. Dex2000]; no or very low activity on substrates isomaltose, isomaltotriose, isomaltotetraose [Paenibacillus sp., Paenibacillus sp. Dex2000]
KM: 0.000000183 mM for dextran T2000 (pH 5.5, 35°C) [Paenibacillus sp.]; 0.000288 mM for isomaltoheptaose (pH 5.5, 35°C) [Paenibacillus sp.]; 0.000386 mM for isomaltohexaose (pH 5.5, 35°C) [Paenibacillus sp.]; 0.0004 mM for isomaltopentaose (pH 5.5, 35°C) [Paenibacillus sp.]
kcat: 4.36 s-1 for isomaltopentaose (pH 5.5, 35°C) [Paenibacillus sp.]; 7.53 s-1 for isomaltohexaose (pH 5.5, 35°C) [Paenibacillus sp.]; 7.93 s-1 for isomaltoheptaose (pH 5.5, 35°C) [Paenibacillus sp.]; 44.3 s-1 for dextran T2000 (pH 5.5, 35°C) [Paenibacillus sp.]
kcat/KM: 10500 mM-1 s-1 for isomaltopentaose (pH 5.5, 35°C) [Paenibacillus sp.]; 19500 mM-1 s-1 for isomaltohexaose (pH 5.5, 35°C) [Paenibacillus sp.]; 27500 mM-1 s-1 for isomaltoheptaose (pH 5.5, 35°C) [Paenibacillus sp.]; 242000000 mM-1 s-1 for dextran T2000 (pH 5.5, 35°C) [Paenibacillus sp.]
Variants: D1254N (36% of wild-type activity) [Paenibacillus sp.]; D189A (application of achemical rescue approach using alpha-isomaltotetraosyl fluoride with NaN3. Mutant forms small sized dextran from alpha-isomaltotetraosyl fluoride in the presence of NaN3) [Paenibacillus sp.]; D340G (application of a chemical rescue approach using alpha-isomaltotetraosyl fluoride with NaN3. Mutant forms beta-isomaltotetraosyl azide indicating residue D340 as nucleophile catalyst) [Paenibacillus sp.]; E412Q (application of a chemical rescue approach using alpha-isomaltotetraosyl fluoride with NaN3. Mutant forms alpha-isomaltotetraosyl azide indicating residue E412 as acid/base catalyst) [Paenibacillus sp.]; a C-terminal truncated enzyme, residues Ala39-Ser1304, has 50% wild-type activity [Paenibacillus sp.]

Jiao, Y.L.; Wang, S.J.; Lv, M.S.; Jiao, B.H.; Li, W.J.; Fang, Y.W.; Liu, S. Characterization of a marine-derived dextranase and its application to the prevention of dental caries (2014), J. Ind. Microbiol. Biotechnol., 41, 17-26.
Organisms: Arthrobacter sp.
Substrates and products: dextran T2000 + H2O -> isomaltotriose + isomaltotetraose + isomaltopentaose (product: main end-products)
Specific activity: 11.9 µmol/min/mg (pH 5.5, 45°C)
Subunits: x * 64000, SDS-PAGE
Molecular weight: 64000 Da (x * 64000, SDS-PAGE)
pH optimum: 5.5
Temperature optimum: 45 °C
Application: medicine (isoform Dex410 effectively inhibits the Streptococcus mutans biofilm growth in coverage, biomass, and water-soluble glucan by more than 80, 90, and 95%, respectively. For short-term use of 1.5 months in animal experiment, both Dex410 and the commercial mouthwash Biotene have a significant inhibitory effect on caries, while for 3 months use, only Dex410 shows significant inhibitory effect on dental caries)
Names used: Dex410

Park, T.S.; Jeong, H.J.; Ko, J.A.; Ryu, Y.B.; Park, S.J.; Kim, D.; Kim, Y.M.; Lee, W.S. Biochemical characterization of thermophilic dextranase from a thermophilic bacterium, Thermoanaerobacter pseudethanolicus (2012), J. Microbiol. Biotechnol., 22, 637-641.
Organisms: Thermoanaerobacter pseudethanolicus, Thermoanaerobacter pseudethanolicus ATCC 33223 39E
Substrates and products: alternan + H2O -> ? [Thermoanaerobacter pseudethanolicus, Thermoanaerobacter pseudethanolicus ATCC 33223 39E]; dextran 742CB + H2O -> ? [Thermoanaerobacter pseudethanolicus, Thermoanaerobacter pseudethanolicus ATCC 33223 39E]; dextran T2000 + H2O -> ? [Thermoanaerobacter pseudethanolicus, Thermoanaerobacter pseudethanolicus ATCC 33223 39E]; dextran T500 + H2O -> ? [Thermoanaerobacter pseudethanolicus, Thermoanaerobacter pseudethanolicus ATCC 33223 39E]
KM: for dextran T500 (Km value is 2.5 mg/ml, pH 5.2, 70°C) [Thermoanaerobacter pseudethanolicus]; for dextran 742CB (Km value is 2.9 mg/ml, pH 5.2, 70°C) [Thermoanaerobacter pseudethanolicus]; for dextran T2000 (Km value is 6.4 mg/ml, pH 5.2, 70°C) [Thermoanaerobacter pseudethanolicus]
kcat: 3.7 s-1 for dextran 742CB (pH 5.2, 70°C) [Thermoanaerobacter pseudethanolicus]; 8.1 s-1 for dextran T500 (pH 5.2, 70°C) [Thermoanaerobacter pseudethanolicus]; 10.2 s-1 for dextran T2000 (pH 5.2, 70°C) [Thermoanaerobacter pseudethanolicus]
kcat/KM: for dextran T2000 (kcat_/Km value is 5.9 ml per mg and s, pH 5.2, 70°C) [Thermoanaerobacter pseudethanolicus]; for dextran 742CB (Km value is 1.25ml per mg and s, pH 5.2, 70°C) [Thermoanaerobacter pseudethanolicus]; for dextran T500 (Km value is 3.3 ml per mg and s, pH 5.2, 70°C) [Thermoanaerobacter pseudethanolicus]
Specific activity: 0.5 µmol/min/mg (substrate alternan, pH 5.2, 70°C) [Thermoanaerobacter pseudethanolicus]; 2.7 µmol/min/mg (substrate dextran 742CB, pH 5.2, 70°C) [Thermoanaerobacter pseudethanolicus]; 6.2 µmol/min/mg (substrate dextran T500, pH 5.2, 70°C) [Thermoanaerobacter pseudethanolicus]; 7.37 µmol/min/mg (substrate dextran T2000, pH 5.2, 70°C) [Thermoanaerobacter pseudethanolicus]
Subunits: x * 70000, SDS-PAGE [Thermoanaerobacter pseudethanolicus]
Molecular weight: 70000 Da (x * 70000, SDS-PAGE) [Thermoanaerobacter pseudethanolicus]
pH optimum: 5.2 [Thermoanaerobacter pseudethanolicus]
Temperature optimum: 70 °C [Thermoanaerobacter pseudethanolicus]
pH stability: 3.1-8.5 (70°C, stable for 7.4 h) [Thermoanaerobacter pseudethanolicus]
Names used: TPDex [Thermoanaerobacter pseudethanolicus]

Wang, X.; Cheng, H.; Lu, M.; Fang, Y.; Jiao, Y.; Li, W.; Zhao, G.; Wang, S. Dextranase from Arthrobacter oxydans KQ11-1 inhibits biofilm formation by polysaccharide hydrolysis (2016), Biofouling, 32, 1223-1233.
Organisms: Pseudarthrobacter oxydans, Pseudarthrobacter oxydans KQ11-1
Substrates and products: dextran + H2O -> glucose + maltose + maltotriose + maltotetraose (product: final products) [Pseudarthrobacter oxydans, Pseudarthrobacter oxydans KQ11-1]
pH optimum: 6.5 [Pseudarthrobacter oxydans]
Temperature optimum: 60 °C [Pseudarthrobacter oxydans]
Cloning: expression in Escherichia coli [Pseudarthrobacter oxydans]
Application: medicine (dextranase can inhibit the adhesive ability of Streptomyces mutans. It inhibits biofilm formation and removes previously formed biofilms. The minimum biofilm inhibition and reduction concentrations (MBIC50 and MBRC50) of dextranase are 2 U/ml and 5 U/ml, respectively) [Pseudarthrobacter oxydans]

Shahid, F.; Aman, A.; Nawaz, M.; Karim, A.; Ul Qader, S. Chitosan hydrogel microspheres: an effective covalent matrix for crosslinking of soluble dextranase to increase stability and recycling efficiency (2017), Bioprocess Biosyst. Eng., 40, 451-461.
Organisms: Priestia megaterium, Priestia megaterium KIBGE-IB31
Substrates and products: dextran + H2O -> ? [Priestia megaterium, Priestia megaterium KIBGE-IB31]
KM: for Dextran (Km value of native enzyme, 4.38 mg/ml, of immobilzed enzyme, 9.92 mg/ml, respectively, pH 7.0, 50°C) [Priestia megaterium]
Application: degradation (crosslinking of dextranase on chitosan hydrogel microspheres. A shift in optimum pH and temperature from 7.0 to 7.5 and 50 to 60°C is observed after immobilization, respectively. Recycling efficiency, thermal stability, and activation energy distinctly improve after immobilization, whereas anchoring of substrate at the active site of the soluble dextranase exhibits an increase in Km with no change in Vmax after crosslinking) [Priestia megaterium]

Gozu, Y.; Ishizaki, Y.; Hosoyama, Y.; Miyazaki, T.; Nishikawa, A.; Tonozuka, T. A glycoside hydrolase family 31 dextranase with high transglucosylation activity from Flavobacterium johnsoniae (2016), Biosci. Biotechnol. Biochem., 80, 1562-1567.
Organisms: Flavobacterium johnsoniae, Flavobacterium johnsoniae DSM 2064
Protein: Fjoh_4430 (A5FBI1) [Flavobacterium johnsoniae, Flavobacterium johnsoniae DSM 2064]
Substrates and products: dextran + H2O -> isomaltooligosaccharides [Flavobacterium johnsoniae, Flavobacterium johnsoniae DSM 2064]; isomaltose + H2O -> ? [Flavobacterium johnsoniae, Flavobacterium johnsoniae DSM 2064]; no substrates: trehalose, kojibiose, nigerose, maltose, maltotriose, or soluble starch. The enzyme additionally catalyzes disproportionation of isomaltose to form isomaltooligosaccharides [Flavobacterium johnsoniae, Flavobacterium johnsoniae DSM 2064]; pullulan + H2O -> isopanose [Flavobacterium johnsoniae, Flavobacterium johnsoniae DSM 2064]
Specific activity: 0.1 µmol/min/mg (substrate isomaltose, pH 6, 30°C) [Flavobacterium johnsoniae]; 0.25 µmol/min/mg (substrate pullulan, pH 6, 30°C) [Flavobacterium johnsoniae]; 1.12 µmol/min/mg (substrate dextran, pH 6, 30°C) [Flavobacterium johnsoniae]
pH optimum: 6 [Flavobacterium johnsoniae]
Temperature optimum: 60 °C [Flavobacterium johnsoniae]
Names used: Fjoh_4430 [Flavobacterium johnsoniae]

Bashari, M.; Jin, Z.; Wang, J.; Zhan, X. A novel technique to improve the biodegradation efficiency of dextranase enzyme using the synergistic effects of ultrasound combined with microwave shock (2016), Innov. Food Sci. Emerg. Technol., 35, 125-132.
Organisms: Chaetomium erraticum
Substrates and products: dextran + H2O -> ?
KM: 71.4 mM for Dextran (microwave irradiation shock treatment, pH 5.4, 40°C); 75.6 mM for Dextran (pH 5.4, 40°C); 84.6 mM for Dextran (ultrasound treatment, pH 5.4, 40°C); 87.1 mM for Dextran (ultrasound/microwave irradiation shock treatment, pH 5.4, 40°C)
kcat: 5.3 s-1 for Dextran (microwave irradiation shock treatment, pH 5.4, 40°C); 5.4 s-1 for Dextran (pH 5.4, 40°C); 6.4 s-1 for Dextran (ultrasound treatment, pH 5.4, 40°C); 6.7 s-1 for Dextran (ultrasound/microwave irradiation shock treatment, pH 5.4, 40°C)
kcat/KM: 72 mM-1 s-1 for Dextran (pH 5.4, 40°C); 74.5 mM-1 s-1 for Dextran (microwave irradiation shock treatment, pH 5.4, 40°C); 75.15 mM-1 s-1 for Dextran (ultrasound treatment, pH 5.4, 40°C); 76.78 mM-1 s-1 for Dextran (ultrasound/microwave irradiation shock treatment, pH 5.4, 40°C)
Temperature optimum: 60 °C (optimum temperature under ultrasound/microwave irradiation shock treatment)
Application: degradation (the hydrolysis of dextran under ultrasound/microwave irradiation shock treatment is significantly higher than those performed under ultrasound, microwave irradiation shock and conventional thermal incubation at all conditions studied. The maximum hydrolysis rate is observed when ultrasound/microwave irradiation shock (ultrasound of 50 W combined with microwave irradiation shock of 60 W at a sock rate of 20 s/min for 25 min) is used in which the dextran hydrolysis increases by 171.13% compared with routine conventional heating. Vmax and KM values of dextranase under ultrasound/microwave irradiation shock treatment are higher than those under ultrasound, microwave irradiation shock and conventional thermal incubation)

Zohra, R.R.; Aman, A.; Ansari, A.; Haider, M.S.; Qader, S.A. Purification, characterization and end product analysis of dextran degrading endodextranase from Bacillus licheniformis KIBGE-IB25 (2015), Int. J. Biol. Macromol., 78, 243-248.
Organisms: Bacillus licheniformis, Bacillus licheniformis KIBGE-IB25
Protein: C0HJE3 [Bacillus licheniformis, Bacillus licheniformis KIBGE-IB25]
Substrates and products: dextran + H2O -> malto-oligosaccharides (dextran of 5000 Da, 0.5%) [Bacillus licheniformis, Bacillus licheniformis KIBGE-IB25]
KM: for Dextran (Km value 0.374 mg/ml, p-h 4.5, 37°C) [Bacillus licheniformis]
Specific activity: 1405 µmol/min/mg (pH 4.5, 37°C) [Bacillus licheniformis]
Subunits: x * 158000, SDS-PAGE [Bacillus licheniformis]
Molecular weight: 158000 Da (PAGE) [Bacillus licheniformis]
pH optimum: 4.5 [Bacillus licheniformis]
Temperature optimum: 35 °C [Bacillus licheniformis]

Hashem, A.M.; Gamal, A.A.; Hassan, M.E.; Hassanein, N.M.; Esawy, M.A. Covalent immobilization of Enterococcus faecalis Esawy dextransucrase and dextran synthesis (2016), Int. J. Biol. Macromol., 82, 905-912.
Organisms: Enterococcus faecalis
Protein: Esawy
Substrates and products: sucrose -> oligosaccharides + dextran + H2O
pH optimum: 4.5-5.4 (immobilized enzyme); 5.4 (native enzyme)
Temperature optimum: 35 °C (native enzyme); 45 °C (immobilized enzyme)
Application: synthesis (immobilization of enzyme in Fe3+-cross-linked alginate/carboxymethyl cellulose beads. The immobilization process improves the optimum temperature from 35°C to 45°C. The immobilized enzyme shows its optimum activity for synthesis of dextran in pH range 4.5-5.4 compared to pH 5.4 in case of free form. The immobilization process improve the thermal and pH enzyme stability to great extent. The enzyme retains 60% activity after 15 batch reactions)

Suzuki, N.; Kishine, N.; Fujimoto, Z.; Sakurai, M.; Momma, M.; Ko, J.A.; Nam, S.H.; Kimura, A.; Kim, Y.M. Crystal structure of thermophilic dextranase from Thermoanaerobacter pseudethanolicus (2016), J. Biochem., 159, 331-339.
Organisms: Thermoanaerobacter pseudethanolicus, Thermoanaerobacter pseudethanolicus ATCC 33223
Protein: Teth39_0264 (B0KBZ7) [Thermoanaerobacter pseudethanolicus, Thermoanaerobacter pseudethanolicus ATCC 33223]
Variants: D312G (active site mutant, crystallizaition data) [Thermoanaerobacter pseudethanolicus]
Crystal structure: crystal structures of the wild type and catalytic mutant D312G in complex with isomaltohexaose. The enzyme consists of a catalytic domain comprising an (beta/alpha)8-barrel and two beta-domains located at both N- and C-terminal ends. The isomaltohexaose molecule is bound across the catalytic site, showing the existence of six subsites (-4 to +2) in the catalytic cleft. Marked movement of the W376 side-chain along with loop 6, which is the side wall component of the cleft at subsite +1, is observed to occupy subsite +1 [Thermoanaerobacter pseudethanolicus]
Names used: Teth39_0264 [Thermoanaerobacter pseudethanolicus]

Ko, J.A.; Nam, S.H.; Kim, D.; Lee, J.H.; Kim, Y.M. Identification of catalytic amino acid residues by chemical modification in dextranase (2016), J. Microbiol. Biotechnol., 26, 837-845.
Organisms: Paenibacillus sp.
Substrates and products: dextran + H2O -> isomaltotetraose (product: plus small amounts of cycloisomaltooligosaccharides with a degree of polymerization of 714)
Specific activity: 4.3 µmol/min/mg (mutant D1252N, pH 5.5, 35°C); 11.9 µmol/min/mg (truncated enzyme bearing only the A domain region, pH 5.5, 35°C)
Variants: D1252N (about 40% of wild-type activtiy); D189N (complete loss of activity); D340N (complete loss of activity); E412Q (complete loss of activity)
pH optimum: 5.5
Temperature optimum: 35 °C

Virgen-OrtÃiz, J.; Ibarra-Junquera, V.; Escalante-Minakata, P.; Ornelas-Paz, J.; Osuna-Castro, J.; Gonzalez-Potes, A. Kinetics and thermodynamic of the purified dextranase from Chaetomium erraticum (2015), J. Mol. Catal. B, 122, 80-86.
Organisms: Chaetomium erraticum
Substrates and products: dextran + H2O -> ? (100 kDa dextran)
Metals and ions: Ca2+ (1 mM, 117% of initial activity); Co2+ (1 mM, 124% of initial activity)
Inhibitors (-): Cu2+ (1 mM, 32% resiudal activity); Fe3+ (1 mM, 84% resiudal activity); Hg2+ (1 mM, no resiudal activity)
KM: 0.043 mM for Dextran (pH 5.2, 30°C); 0.075 mM for Dextran (pH 5.2, 40°C); 0.147 mM for Dextran (pH 5.2, 50°C); 0.26 mM for Dextran (pH 5.2, 60°C)
kcat: 723 s-1 for Dextran (pH 5.2, 30°C); 1362 s-1 for Dextran (pH 5.2, 40°C); 2865 s-1 for Dextran (pH 5.2, 50°C); 4564 s-1 for Dextran (pH 5.2, 60°C)
kcat/KM: 16800 mM-1 s-1 for Dextran (pH 5.2, 30°C); 17600 mM-1 s-1 for Dextran (pH 5.2, 60°C); 18300 mM-1 s-1 for Dextran (pH 5.2, 40°C); 19500 mM-1 s-1 for Dextran (pH 5.2, 50°C)
Specific activity: 1106 µmol/min/mg (pH 5.2, 60°C)
Subunits: dimer (2 * 59000, SDS-PAGE)
Molecular weight: 59000 Da (2 * 59000, SDS-PAGE); 120000 Da (PAGE)
pH optimum: 5.2
pH range: 4-6 (more than 85% of maximum activity)
Temperature optimum: 60 °C
Temperature range: 55-65 °C (more than 85% of maximum activity)

Bhatia, S.; Bhakri, G.; Arora, M.; Batta, S.; Uppal, S. Kinetic and thermodynamic properties of partially purified dextranase from Paecilomyces lilacinus and its application in dextran removal from cane juice (2016), Sugar Tech., 18, 204-213.
Organisms: Purpureocillium lilacinum
Substrates and products: dextran + H2O -> ?
Metals and ions: Cu2+ (5 mM, 125% of initial activity)
Inhibitors (-): Ca2+ (5 mM, isoform D-I 71% residual activity, isoform D-II 83% residual activity); Fe2+ (5 mM, isoform D-I 47% residual activity, isoform D-II 38% residual activity); Mn2+ (5 mM, isoform D-I 67% residual activity, isoform D-II 63% residual activity); Pb2+ (5 mM, isoform D-I 23% residual activity, isoform D-II 10% residual activity)
KM: 3.2 mM for Dextran (isoform D-I, calculated as released reducing sugar, 40°C, pH 5.0); 3.3 mM for Dextran (isoform D-II, calculated as released reducing sugar, 40°C, pH 5.0); 5.9 mM for Dextran (isoform D-II, calculated as released reducing sugar, 40°C, pH 4.0); 7.1 mM for Dextran (isoform D-I, calculated as released reducing sugar, 40°C, pH 6.0); 7.14 mM for Dextran (isoform D-I, calculated as released reducing sugar, 40°C, pH 4.0); 8.3 mM for Dextran (isoform D-II, calculated as released reducing sugar, 40°C, pH 3.0); 9.1 mM for Dextran (isoform D-I, calculated as released reducing sugar, 40°C, pH 3.0); 9.1 mM for Dextran (isoform D-II, calculated as released reducing sugar, 40°C, pH 6.0)
pH optimum: 5 (both isoform D-I and D-II)
Temperature optimum: 50 °C (both isoform D-I and D-II)
Thermal stability: 50 °C (stable)
Purification: partial

Sufiate, B.; Soares, F.; Moreira, S.; Gouveia, A.; Cardoso, E.; Braga, F.; de Araujo, J.; de Queiroz, J. In vitro and in silico characterization of a novel dextranase from Pochonia chlamydosporia (2018), 3 Biotech, 8, 167 .
Organisms: Pochonia chlamydosporia
Protein: VFPPC_04098 (A0A179FQV9)
Substrates and products: dextran + H2O -> isomaltooligosaccharides
Inhibitors (-): Ag+ (10 mM, 17% residual activity); Ca2+ (10 mM, 77% residual activity); Cu2+ (10 mM, 51% residual activity); EDTA (10 mM, 80% residual activity); Fe2+ (10 mM, 71% residual activity); Hg2+ (10 mM, 17% residual activity); Mg2+ (10 mM, 60% residual activity); Mn2+ (10 mM, 89% residual activity); SDS (10 mM, 79% residual activity); Zn2+ (10 mM, 88% residual activity)
KM: for Dextran (Km value 1.77 g/l, pH 6.0, 50°C, dextran with molecular weight from 60000 to 90000 Da)
Specific activity: 358 µmol/min/mg (pH 6.0, 50°C)
Subunits: x * 64000, SDS-PAGE, x * 64380, calculated
pH optimum: 5
pH range: 6 (more than 90% of maximum activity)
Temperature optimum: 50 °C
Temperature range: 60 °C (48% of maximum activity)
pI: 4 (74% of maximum activity); 6 (calculated)
Thermal stability: 40 °C (180 min, 48% resiudal activity); 50 °C (30 min, 35% residual activity)
Crystal structure: molecular modeling of structure, based on PDB entry 1ogm.1

Zhang, Y.; Li, R.; Zhang, H.; Wu, M.; Hu, X. Purification, characterization, and application of a thermostable dextranase from Talaromyces pinophilus (2017), J. Ind. Microbiol. Biotechnol., 44, 317-327 .
Organisms: Talaromyces pinophilus
Substrates and products: dextran T100 + H2O -> isomaltose + isomaltotriose + isomaltooligosaccharides; dextran T40 + H2O -> isomaltose + isomaltotriose + isomaltooligosaccharides; dextran T70 + H2O -> isomaltose + isomaltotriose + isomaltooligosaccharides; no activity towards beta-cyclodextrin, chitin, Sepharose 6B, chitosan, and sucrose. Low activity towards soluble starch
Activators (+): SDS (10 mM, 115% of initial activity); Urea (1 mM, 115% of initial activity)
Inhibitors (-): Cu2+ (5 mM, 3% residual activity); EDTA (5 mM, 76% residual activity); Fe3+ (5 mM, 77% residual activity); Tris/HCl (5 mM, 2% residual activity); Zn2+ (5 mM, 18% residual activity)
KM: 0.02 mM for dextran T100 (pH 6.0, 45°C); 0.063 mM for dextran T70 (pH 6.0, 45°C); 0.09 mM for dextran T40 (pH 6.0, 45°C)
kcat: 163 s-1 for dextran T40 (pH 6.0, 45°C); 369 s-1 for dextran T70 (pH 6.0, 45°C); 4872 s-1 for dextran T100 (pH 6.0, 45°C)
kcat/KM: 1800 mM-1 s-1 for dextran T40 (pH 6.0, 45°C); 5810 mM-1 s-1 for dextran T70 (pH 6.0, 45°C); 242400 mM-1 s-1 for dextran T100 (pH 6.0, 45°C)
Specific activity: 14894 µmol/min/mg (pH 6.0, 45°C)
Subunits: x * 58000, SDS-PAGE
pH optimum: 6
Temperature optimum: 45 °C
pH stability: 3-10
Thermal stability: 45 °C (10 h, pH 6.0, almost no loss of activity)
Storage: -18°C, 20 mM acetate, pH 6.0, stable for 56 days; 4°C, 20 mM acetate, pH 6.0, stable for 56 days

Ren, W.; Cai, R.; Yan, W.; Lyu, M.; Fang, Y.; Wang, S. Purification and characterization of a biofilm-degradable dextranase from a marine bacterium (2018), Mar. Drugs, 16, 51 .
Organisms: Catenovulum sp.
Substrates and products: dextran T20 + H2O -> isomaltooligosaccharides (90% of the activity with dextran T500); dextran T40 + H2O -> isomaltooligosaccharides (91% of the activity with dextran T500); dextran T500 + H2O -> isomaltooligosaccharides; dextran T70 + H2O -> isomaltooligosaccharides (96% of the activity with dextran T500); the enzyme specifically cleaves the alpha-1,6 glycosidic bond. Poor substrate: starch. No substrate: pullulan
Inhibitors (-): Cd2+ (1 mM, 41% residual activity); Co2+ (1 mM, 61% residual activity); Cu2+ (1 mM, 2% residual activity); Fe3+ (1 mM, 22% residual activity); teeth rinsing product reagents, including carboxybenzene, ethanol, sodium fluoride, and xylitol have no effects on enzyme activity; Ni2+ (1 mM, 51% residual activity); Zn2+ (1 mM, 50% residual activity)
Specific activity: 2309 µmol/min/mg (pH 8.0, temperature not specified in the publication)
Subunits: x * 75000, SDS-PAGE
pH optimum: 8
Temperature optimum: 40 °C
pI: 5 (isoelectric focusing)
pH stability: 5-11
Thermal stability: 30 °C (stable beow)
Application: medicine (enzyme impedes the formation of Streptococcus mutans biofilm to some extent. Teeth rinsing product reagents, including carboxybenzene, ethanol, sodium fluoride, and xylitol have no effects on enzyme activity)

Li, K.; Lu, H.; Hang, F.; Li, S.; Liu, J. Improved dextranase production by Chaetomium gracile through optimization of carbon source and fermentation parameters (2017), Sugar Tech., 19, 432-437 .
Organisms: Achaetomiella gracilis
Application: synthesis (culturing Chaetomium gracile in medium containing crude dextran and use of high molecular weight of dextrans results in higher dextranase production. Cells incubated in medium containing glucose as sole carbon source exhibit a high growth rate but do not produce dextranase. Using fed-batch and two-step fermentation strategies, production of 159.5 and 187.0 U/ml, respectively, can be achieved)

Zhang, Z.; Liu, J.; Ma, S.; Lu, H.; Hang, F.; Huang, P.; Li, K. Enhancement of catalytic performance of alpha-dextranase from Chaetomium gracile through optimization and suitable shear force (2018), Sugar Tech., 20, 78-87 .
Organisms: Achaetomiella gracilis, Achaetomiella gracilis CGMCC3 3783
Substrates and products: dextran T20 + H2O -> ? [Achaetomiella gracilis, Achaetomiella gracilis CGMCC3 3783]; dextran T2000 + H2O -> ? [Achaetomiella gracilis, Achaetomiella gracilis CGMCC3 3783]; dextran T500 + H2O -> ? [Achaetomiella gracilis, Achaetomiella gracilis CGMCC3 3783]
Inhibitors (-): SDS (5 mM, 2 h, 2% residual activity) [Achaetomiella gracilis]; Triton X-100 (5 mM, 2 h, 80% residual activity) [Achaetomiella gracilis]; Tween-20 (5 mM, 2 h, 90% residual activity) [Achaetomiella gracilis]; Tween-80 (5 mM, 2 h, 67% residual activity) [Achaetomiella gracilis]
Specific activity: 12569 µmol/min/mg (pH 6.0, 55°C) [Achaetomiella gracilis]
pH optimum: 6 [Achaetomiella gracilis]
Temperature optimum: 55 °C [Achaetomiella gracilis]
Temperature range: 70 °C (rapid loss of activity above) [Achaetomiella gracilis]
Thermal stability: 55 °C (2 h, 90% residual activity) [Achaetomiella gracilis]
Application: food industry (alpha-dextranase removes dextran by 46.6% in mixed sugarcane juice and 14.1% in clarified sugarcane juice) [Achaetomiella gracilis]; synthesis (alpha-dextranase activity reaches 242.8 U/ml when fermentation conditions are 29°C, pH 6.0 and 220 rpm. Addition of glass beads to fermentation medium after 12 h improves enzyme activity by 135.5%) [Achaetomiella gracilis]

Klahan, P.; Okuyama, M.; Jinnai, K.; Ma, M.; Kikuchi, A.; Kumagai, Y.; Tagami, T.; Kimura, A. Engineered dextranase from Streptococcus mutans enhances the production of longer isomaltooligosaccharides (2018), Biosci. Biotechnol. Biochem., 82, 1480-1487 .
Organisms: Streptococcus mutans, Streptococcus mutans ATCC 700610
Protein: dexA (Q54443) [Streptococcus mutans, Streptococcus mutans ATCC 700610]
Substrates and products: 4-nitrophenyl alpha-isomaltohexoside + H2O -> ? [Streptococcus mutans, Streptococcus mutans ATCC 700610]; 4-nitrophenyl alpha-isomaltopentoside + H2O -> ? [Streptococcus mutans, Streptococcus mutans ATCC 700610]; 4-nitrophenyl alpha-isomaltotetraoside + H2O -> ? [Streptococcus mutans, Streptococcus mutans ATCC 700610]; dextran + H2O -> isomaltose + isomaltotriose + D-glucose + isomaltooligosaccharides (with 4 mg/ml dextran, isomaltooligosaccharides with degrees of polymerization of 3 and 4 are present at the beginning of the reaction, and D-glucose and isomaltose are produced by the end of the reaction) [Streptococcus mutans, Streptococcus mutans ATCC 700610]; isomaltohexaose + H2O -> D-glucose + isomaltose + isomaltotriose + isomaltotetraose + isomaltopentaose [Streptococcus mutans]; no activity toward 4-nitrophenyl alpha-isomaltotrioside [Streptococcus mutans, Streptococcus mutans ATCC 700610]
kcat: 29 s-1 for Dextran (mutant enzyme T558H, at pH 5.0 and 35°C) [Streptococcus mutans]; 50 s-1 for Dextran (mutant enzyme W279F/T563N, at pH 5.0 and 35°C) [Streptococcus mutans]; 57 s-1 for Dextran (mutant enzyme T563N, at pH 5.0 and 35°C) [Streptococcus mutans]; 77 s-1 for Dextran (wild type enzyme, at pH 5.0 and 35°C) [Streptococcus mutans]; 98 s-1 for Dextran (mutant enzyme W279A/T563N, at pH 5.0 and 35°C) [Streptococcus mutans]; 99 s-1 for Dextran (mutant enzyme W279A, at pH 5.0 and 35°C) [Streptococcus mutans]; 110 s-1 for Dextran (mutant enzyme W279F, at pH 5.0 and 35°C) [Streptococcus mutans]
Specific activity: 4.7 µmol/min/mg (mutant enzyme W279F/T563N, at pH 5.0 and 35°C) [Streptococcus mutans]; 6.1 µmol/min/mg (mutant enzyme W279A/T563N, at pH 5.0 and 35°C) [Streptococcus mutans]; 11 µmol/min/mg (mutant enzyme T558H, at pH 5.0 and 35°C) [Streptococcus mutans]; 27 µmol/min/mg (mutant enzyme T563N, at pH 5.0 and 35°C) [Streptococcus mutans]; 43 µmol/min/mg (mutant enzyme W279A, at pH 5.0 and 35°C) [Streptococcus mutans]; 46 µmol/min/mg (mutant enzyme W279F, at pH 5.0 and 35°C) [Streptococcus mutans]; 58 µmol/min/mg (wild type enzyme, at pH 5.0 and 35°C) [Streptococcus mutans]
Variants: T558H (the mutation affects the hydrolytic activities of the enzyme. The mutant increases the proportion of isomaltooligosaccharide with degrees of polymerization of 5 in hydrolysates following reactions with 4 mg/ml dextran) [Streptococcus mutans]; T563N (the mutation affects the hydrolytic activities of the enzyme) [Streptococcus mutans]; W279A (the mutation affects the hydrolytic activities of the enzyme) [Streptococcus mutans]; W279A/T563N (the mutations affect the hydrolytic activities of the enzyme) [Streptococcus mutans]; W279F (the mutation affects the hydrolytic activities of the enzyme) [Streptococcus mutans]; W279F/T563N (the mutations affect the hydrolytic activities of the enzyme) [Streptococcus mutans]
pH optimum: 5 [Streptococcus mutans]
pH stability: 4-9 (the enzyme is stable between pH 4.0 and 9.0) [Streptococcus mutans]
Thermal stability: 40 °C (the enzyme is stable at temperatures below 40°C) [Streptococcus mutans]
Names used: 6-alpha-D-glucan 6-glucanohydrolase [Streptococcus mutans]; Dex [Streptococcus mutans]

Yang, L.; Zhou, N.; Tian, Y. Purification, characterization, and biocatalytic potential of a novel dextranase from Chaetomium globosum (2018), Biotechnol. Lett., 40, 1407-1418 .
Organisms: Chaetomium globosum
Natural substrates and products: dextran + H2O -> isomaltooligosaccharides
Substrates and products: dextran T20 + H2O -> isomaltooligosaccharides (68.64% activity compared to dextran T2000); dextran T2000 + H2O -> isomaltooligosaccharides (very high hydrolytic affinity, 100% activity with 3% (w/v) dextran T2000); dextran T40 + H2O -> isomaltooligosaccharides (72.96% activity compared to dextran T2000); no activity toward Sepharose 6B, beta-cyclodextrin, chitosan, maltose, or sucrose
Metals and ions: Mg2+ (10 mM Mg2+ enhances dextranase activity by 118.73%); Mn2+ (10 mM Mn2+ enhances dextranase activity by 134.44%)
Inhibitors (-): Ba2+ (89.21% residual activity at 10 mM); Co2+ (72.51% residual activity at 10 mM); Cu2+ (28.55% residual activity at 10 mM); EDTA (89.55% residual activity at 5 mM); Fe3+ (87.31% residual activity at 10 mM); K+ (80.2% residual activity at 1 mM); Mn2+ (85.61% residual activity at 1 mM); Zn2+, Co2+, Ni2+, Fe3+ and EDTA show no obvious inhibition at 1 mM; Ni2+ (88.82% residual activity at 10 mM); SDS (8.61% residual activity at 5 mM); Tris (86.53% residual activity at 10 mM); Zn2+ (76.28% residual activity at 10 mM)
KM: 168.27 mM for dextran T20 (at pH 5.5 and 50°C); 172.22 mM for dextran T40 (at pH 5.5 and 50°C); 327.19 mM for dextran T2000 (at pH 5.5 and 50°C)
Subunits: x * 53000, SDS-PAGE
pH optimum: 5.5
Temperature optimum: 60 °C
pH stability: 4.5-7 (the enzyme activity is extremely stable at pH 4.5-7.0)
Thermal stability: 20-50 °C (the enzyme retains greater than 85% residual activity after storage at 20-50°C (pH 5.5) for 1 h. The enzyme is thermally stable at temperatures below 50°C and has a half-life of 45 days at 28°C)
Storage: 4°C to -20°C, 0.02 M acetate buffer (pH 5.5), over 2 months, no loss of activity
Purification: ammonium sulfate precipitation and Sephadex G75 gel filtration
Names used: alpha-1,6-D-glucan-6-glucanohydrolase; Alpha-1,6-glucan-6-glucanohydrolase; alpha-glucanase; endodextranase

Huang, R.; Zhong, L.; Xie, F.; Wei, L.; Gan, L.; Wang, X.; Liao, A. Purification, characterization and degradation performance of a novel dextranase from Penicillium cyclopium CICC-4022 (2019), Int. J. Mol. Sci., 20, 1360 .
Organisms: Penicillium cyclopium, Penicillium cyclopium CICC-4022
Natural substrates and products: dextran + H2O -> isomaltose + isomaltotriose + D-glucose + low molecular-mass polysaccharides (the enzyme specially catalyzes the endohydrolysis of alpha-(1,6)-D-glycoside linkages at random sites of dextran) [Penicillium cyclopium, Penicillium cyclopium CICC-4022]
Substrates and products: dextran T20 + H2O -> isomaltose + isomaltotriose + D-glucose (90.64% activity compared to dextran T70) [Penicillium cyclopium, Penicillium cyclopium CICC-4022]; dextran T2000 + H2O -> isomaltose + isomaltotriose + D-glucose (97% activity compared to dextran T70) [Penicillium cyclopium, Penicillium cyclopium CICC-4022]; dextran T3 + H2O -> isomaltose + isomaltotriose + D-glucose (65.17% activity compared to dextran T70) [Penicillium cyclopium]; dextran T40 + H2O -> isomaltose + isomaltotriose + D-glucose (98.5% activity compared to dextran T70) [Penicillium cyclopium]; dextran T5 + H2O -> isomaltose + isomaltotriose + D-glucose (65.54% activity compared to dextran T70) [Penicillium cyclopium]; dextran T500 + H2O -> isomaltose + isomaltotriose + D-glucose (99.62% activity compared to dextran T70) [Penicillium cyclopium]; dextran T70 + H2O -> isomaltose + isomaltotriose + D-glucose (100% activity) [Penicillium cyclopium]; the enzyme has no effects on cellulose, sucrose, chitin, chitosan and beta-cyclodextrin [Penicillium cyclopium, Penicillium cyclopium CICC-4022]; soluble starch + H2O -> ? (20.83% activity compared to dextran T70) [Penicillium cyclopium, Penicillium cyclopium CICC-4022]
Metals and ions: Fe2+ (109.95% activity at 10 mM) [Penicillium cyclopium]; Li+ (116.28% activity at 1 mM) [Penicillium cyclopium]; Na+ (111.48% activity at 5 mM) [Penicillium cyclopium]; NH4+ (107.58% activity at 1 mM) [Penicillium cyclopium]
Activators (+): SDS (106.16% activity at 1 mM) [Penicillium cyclopium]; Tris (103.79% activity at 1 mM) [Penicillium cyclopium]; Urea (112.79% activity at 1 mM) [Penicillium cyclopium]
Inhibitors (-): Ca2+ (40.73% residual activity at 10 mM) [Penicillium cyclopium]; Cr2+ (48.25% residual activity at 10 mM) [Penicillium cyclopium]; Cu2+ (16.41% residual activity at 10 mM) [Penicillium cyclopium]; EDTA (80.58% residual activity at 5 mM) [Penicillium cyclopium]; Fe3+ (64.61% residual activity at 5 mM) [Penicillium cyclopium]; Ni2+ (67.71% residual activity at 10 mM) [Penicillium cyclopium]; Pb2+ (20.39% residual activity at 10 mM) [Penicillium cyclopium]; SDS (34.15% residual activity at 10 mM) [Penicillium cyclopium]; Zn2+ (16.85% residual activity at 10 mM) [Penicillium cyclopium]
KM: 2.45 mM for dextran T2000 (at pH 5.0 and 50°C) [Penicillium cyclopium]; 2.61 mM for dextran T70 (at pH 5.0 and 50°C) [Penicillium cyclopium]; 2.72 mM for dextran T5 (at pH 5.0 and 50°C) [Penicillium cyclopium]
kcat: 208.45 s-1 for dextran T5 (at pH 5.0 and 50°C) [Penicillium cyclopium]; 211.97 s-1 for dextran T70 (at pH 5.0 and 50°C) [Penicillium cyclopium]; 223.53 s-1 for dextran T2000 (at pH 5.0 and 50°C) [Penicillium cyclopium]
kcat/KM: 76.636 mM-1 s-1 for dextran T5 (at pH 5.0 and 50°C) [Penicillium cyclopium]; 81.215 mM-1 s-1 for dextran T70 (at pH 5.0 and 50°C) [Penicillium cyclopium]; 91.237 mM-1 s-1 for dextran T2000 (at pH 5.0 and 50°C) [Penicillium cyclopium]
Subunits: x * 66000, SDS-PAGE [Penicillium cyclopium]
pH optimum: 5 [Penicillium cyclopium]
pH range: 3-6 (with pH ranged from 3.0 to 6.0, the relative enzyme activity is higher than 72.67%) [Penicillium cyclopium]
Temperature optimum: 55 °C [Penicillium cyclopium]
Temperature range: 35-60 °C (when temperature varying from 35 to 60°C, the relative activity is always higher than 54.55%) [Penicillium cyclopium]
pH stability: 2.5-7 (the relative enzymatic activity of dextranase stored at pH 2.5-7.0 for 1 h and 24 h, is 89.22% and 84.58%, respectively) [Penicillium cyclopium]
Thermal stability: 45-50 °C (after 60 min 45°C and 50°C, the dextranase activity remains stable with the values being 98.09% and 62.21% of relative enzymatic activity, respectively) [Penicillium cyclopium]
Purification: ammonium sulfate precipitation and Sepharose column chromatography [Penicillium cyclopium]
Names used: 1,6-alpha-D-glucan-6-glucanohydrolase [Penicillium cyclopium]